Organism: Pseudomonas savastanoi pv. phaseolicola (strain 1448A / Race 6) (Pseudomonas syringae pv. phaseolicola (strain 1448A / Race 6))

Sub-pathway: glycine from L-serine
Step 1 of 1: Serine hydroxymethyltransferase 1, gene glyA1 (PSPPH_4327), UniProt Q48DU7, EC 2.1.2.1
  (6R)-5,10-methylene-5,6,7,8-tetrahydrofolate + glycine + H2O = (6S)-5,6,7,8-tetrahydrofolate + L-serine [RHEA:15481]
  Cofactors: pyridoxal 5'-phosphate
  Location: Cytoplasm
  Evidence for the pathway: by sequence model
Step 1 of 1: Serine hydroxymethyltransferase 2, gene glyA2 (PSPPH_4750), UniProt Q48CP3, EC 2.1.2.1
  (6R)-5,10-methylene-5,6,7,8-tetrahydrofolate + glycine + H2O = (6S)-5,6,7,8-tetrahydrofolate + L-serine [RHEA:15481]
  Cofactors: pyridoxal 5'-phosphate
  Location: Cytoplasm
  Function: Catalyzes the reversible interconversion of serine and glycine with tetrahydrofolate (THF) serving as the one-carbon carrier. This reaction serves as the major source of one-carbon groups required for the biosynthesis of purines, thymidylate, methionine, and other important biomolecules. Also exhibits THF-independent aldolase activity toward beta-hydroxyamino acids, producing glycine and aldehydes, via a retro-aldol mechanism.
  Evidence for the pathway: by sequence model

Pathway: glycine biosynthesis (amino-acid biosynthesis) in Pseudomonas savastanoi pv. phaseolicola (strain 1448A / Race 6) (Pseudomonas syringae pv. phaseolicola (strain 1448A / Race 6)).
